Equation: 5-(methylsulfanyl)-D-ribose + ATP = 5-(methylsulfanyl)-alpha-D-ribose 1-phosphate + ADP + H(+)
Left side:
- 5-(methylsulfanyl)-D-ribose [S-methyl-5-thio-D-ribofuranose]: CHEBI:78440; formula C6H12O4S, charge 0; SMILES CSC[C@H]1OC(O)[C@H](O)[C@@H]1O
- ATP [ATP(4−)]: CHEBI:30616; formula C10H12N5O13P3, charge -4; SMILES Nc1ncnc2c1ncn2[C@@H]1O[C@H](COP(=O)([O-])OP(=O)([O-])OP(=O)([O-])[O-])[C@@H](O)[C@H]1O
Right side:
- 5-(methylsulfanyl)-alpha-D-ribose 1-phosphate [S-methyl-5-thio-α-D-ribose 1-phosphate(2−)]: CHEBI:58533; formula C6H11O7PS, charge -2; SMILES CSC[C@H]1O[C@H](OP(=O)([O-])[O-])[C@H](O)[C@@H]1O
- ADP [ADP(3−)]: CHEBI:456216; formula C10H12N5O10P2, charge -3; SMILES Nc1ncnc2c1ncn2[C@@H]1O[C@H](COP(=O)([O-])OP(=O)([O-])[O-])[C@@H](O)[C@H]1O
- H(+) [hydron]: CHEBI:15378; formula H, charge 1; SMILES [H+]
Reaction SMILES (left to right): CSC[C@H]1OC(O)[C@H](O)[C@@H]1O.NC1=NC=NC2=C1N=CN2[C@@H]1O[C@H](COP(=O)([O-])OP(=O)([O-])OP(=O)([O-])[O-])[C@@H](O)[C@H]1O>>CSC[C@H]1O[C@H](OP(=O)([O-])[O-])[C@H](O)[C@@H]1O.NC1=NC=NC2=C1N=CN2[C@@H]1O[C@H](COP(=O)([O-])OP(=O)([O-])[O-])[C@@H](O)[C@H]1O.[H+]
Status: approved, chemically balanced.

Enzymes curated in Swiss-Prot (46 proteins, 45 organisms):
- Arabidopsis thaliana (Mouse-ear cress): MTK (Q9C6D2; experimental; PMID:17961230)
- Bacillus subtilis (strain 168): mtnK (O31663; experimental; PMID:11545674)
- Bacillus thuringiensis serovar kurstaki (strain ATCC 35866 / NRRL B-4488 / HD73): drdK (P0DTQ2; experimental; PMID:30082730)
- Escherichia coli O45:K1 (strain S88 / ExPEC): mtnK (B7MMH5; physiological direction left-to-right; experimental; PMID:31950558)
- Oryza sativa subsp. japonica (Rice): MTK2 (Q7XR60); MTK1 (Q7XR61; physiological direction left-to-right; experimental; PMID:15557090)
- Bacillus anthracis: mtnK (Q81MJ5; by sequence model)
- Bacillus anthracis (strain A0248): mtnK (C3P742; by sequence model)
- Bacillus anthracis (strain CDC 684 / NRRL 3495): mtnK (C3LIA3; by sequence model)
- Bacillus cereus (strain 03BB102): mtnK (C1EQQ8; by sequence model)
- Bacillus cereus (strain AH187): mtnK (B7HN10; by sequence model)
- Bacillus cereus (strain AH820): mtnK (B7JL13; by sequence model)
- Bacillus cereus (strain ATCC 10987 / NRS 248): mtnK (Q731R6; by sequence model)
- Bacillus cereus (strain ATCC 14579 / DSM 31 / CCUG 7414 / JCM 2152 / NBRC 15305 / NCIMB 9373 / NCTC 2599 / NRRL B-3711): mtnK (Q819F1; by sequence model)
- Bacillus cereus (strain B4264): mtnK (B7H924; by sequence model)
- Bacillus cereus (strain G9842): mtnK (B7IWE5; by sequence model)
- Bacillus cereus (strain Q1): mtnK (B9IWP6; by sequence model)
- Bacillus cereus (strain ZK / E33L): mtnK (Q635P6; by sequence model)
- Bacillus cytotoxicus (strain DSM 22905 / CIP 110041 / 391-98 / NVH 391-98): mtnK (A7GS57; by sequence model)
- Bacillus licheniformis (strain ATCC 14580 / DSM 13 / JCM 2505 / CCUG 7422 / NBRC 12200 / NCIMB 9375 / NCTC 10341 / NRRL NRS-1264 / Gibson 46): mtnK (Q65KK1; by sequence model)
- Bacillus mycoides (strain KBAB4) (Bacillus weihenstephanensis): mtnK (A9VFD6; by sequence model)
- Bacillus pumilus (strain SAFR-032): mtnK (A8FCG6; by sequence model)
- Bacillus thuringiensis (strain Al Hakam): mtnK (A0RI39; by sequence model)
- Bacillus thuringiensis subsp. konkukian (strain 97-27): mtnK (Q6HED2; by sequence model)
- Bacillus velezensis (strain DSM 23117 / BGSC 10A6 / LMG 26770 / FZB42) (Bacillus amyloliquefaciens subsp. plantarum): mtnK (A7Z3X1; by sequence model)
- Citrobacter koseri (strain ATCC BAA-895 / CDC 4225-83 / SGSC4696): mtnK (A8ANI4; by sequence model)
- Cronobacter sakazakii (strain ATCC BAA-894) (Enterobacter sakazakii): mtnK (A7MKY0; by sequence model)
- Enterobacter sp. (strain 638): mtnK (A4W7Z0; by sequence model)
- Erwinia tasmaniensis (strain DSM 17950 / CFBP 7177 / CIP 109463 / NCPPB 4357 / Et1/99): mtnK (B2VIQ9; by sequence model)
- Exiguobacterium artemiae (strain DSM 17290 / CCUG 55495 / CIP 109462 / JCM 13490 / 255-15) (Exiguobacterium sibiricum): mtnK (B1YIY3; by sequence model)
- Geobacillus kaustophilus (strain HTA426): mtnK (Q5L1E5; by sequence model)
- Geobacillus sp. (strain WCH70): mtnK (C5D7U6; by sequence model)
- Geobacillus thermodenitrificans (strain NG80-2): mtnK (A4ILL2; by sequence model)
- Klebsiella pneumoniae: mtnK (Q9F0P1)
- Klebsiella pneumoniae subsp. pneumoniae (strain ATCC 700721 / MGH 78578): mtnK (A6T655; by sequence model)
- Klebsiella variicola (strain 342) (Klebsiella pneumoniae): mtnK (B5XZW3; by sequence model)
- Pectobacterium atrosepticum (strain SCRI 1043 / ATCC BAA-672) (Erwinia carotovora subsp. atroseptica): mtnK (Q6D1H0; by sequence model)
- Pectobacterium carotovorum subsp. carotovorum (strain PC1): mtnK (C6DCZ0; by sequence model)
- Serratia proteamaculans (strain 568): mtnK (A8GAB2; by sequence model)
- Yersinia enterocolitica serotype O:8 / biotype 1B (strain NCTC 13174 / 8081): mtnK (A1JP08; by sequence model)
- Yersinia pestis (strain Pestoides F): mtnK (A4TPM8; by sequence model)
- Yersinia pestis bv. Antiqua (strain Angola): mtnK (A9R2Z4; by sequence model)
- Yersinia pseudotuberculosis serotype I (strain IP32953): mtnK (Q66E15; by sequence model)
- Yersinia pseudotuberculosis serotype IB (strain PB1/+): mtnK (B2K634; by sequence model)
- Yersinia pseudotuberculosis serotype O:1b (strain IP 31758): mtnK (A7FLL0; by sequence model)
- Yersinia pseudotuberculosis serotype O:3 (strain YPIII): mtnK (B1JIK2; by sequence model)

Literature: PMID:16662931, PMID:38441472

Enzyme classification: EC 2.7.1.100, S-methyl-5-thioribose kinase
Gene Ontology function: GO:0046522 S-methyl-5-thioribose kinase activity
Cross-references: MetaCyc 5-METHYLTHIORIBOSE-KINASE-RXN; KEGG R04143
Rhea entry RHEA:22312.
